flagellar motor switch protein FliG
KEGG ortholog K02410
Symbol: fliG

Pathways:
* Bacterial chemotaxis (map02030)
* Flagellar assembly (map02040)

Functional classification:
* KEGG Orthology (KO) > Brite Hierarchies > Protein families: signaling and cellular processes > Bacterial motility proteins
* Bacterial motility proteins > Flagellar system > Flagellar assembly proteins > C ring

Genes in model organisms:
* Escherichia coli K-12 MG1655: fliG
* Bacillus subtilis subsp. subtilis 168: fliG
* Pseudomonas aeruginosa PAO1: fliG

Cross-references:
* COG: COG1536

References:
* Kihara M et al. Flagellar switch of Salmonella typhimurium: gene sequences and deduced protein sequences. J Bacteriol 171:3247-57 (1989) PMID:2656645
